# PICALM
Type: protein
Organism: Homo sapiens
Identifier: Q13492
Protein name: Phosphatidylinositol-binding clathrin assembly protein

Curated causal relations that act on it:
PIMREG (Protein PIMREG) down-regulates PICALM by relocalization.
  Evidence (PMID 16491119; Homo sapiens): The cats interaction domain of calm was mapped to aa 221-335 of calm. This domain is contained in the calm/af10 fusion protein. Cats localizes to the nucleus and shows a preference for nucleoli. Expression of cats was able to markedly increase the nuclear localization of calm and of the leukemogenic fusion protein calm/af10.